SLC35F6: pathway-derived functional interactions
Reactome functional interaction network. Organism: Homo sapiens.

SLC35F6 is acted on by [expression control] STAT1, STAT3.